Dibutyryl Cyclic GMP
Rattus norvegicus, Comparative Toxicogenomics Database, MeSH D003995

Dibutyryl Cyclic GMP results in increased expression of protein:
- Ccl2 (PMID 20940016)

Dibutyryl Cyclic GMP results in decreased activity of:
- Kng1 (PMID 1334751)
